Possible Homo sapiens genes, matched automatically to the figure's text: CPD, GH1, CS

Caption: BR biosynthesis pathway. The proposed biosynthetic pathway for BL from mevalonate (MVA) is shown with the steps blocked in reported mutants.
Paper: Brassinosteroid-6-Oxidases from Arabidopsis and  Tomato Catalyze Multiple C-6 Oxidations in Brassinosteroid Biosynthesis. Yukihisa Shimada, et al. Plant Physiol. 2001 Jun;126(2):770-779. PMC111167, Figure 1
Pathway figure: BR biosynthesis pathway
